Reaction: S-Adenosyl-L-methionine + L-Selenocysteine <-> S-Adenosyl-L-homocysteine + Se-Methyl-L-selenocysteine (SABIO-RK)

Astragalus bisulcatus: selenocysteine Se-methyltransferase (EC 2.1.1.280), SMTA (P56707). Source: A family of S-methylmethionine-dependent thiol/selenol methyltransferases. Role in selenium tolerance and evolutionary relation (PMID 10026151).
  - S-Adenosyl-L-methionine + L-Selenocysteine => S-Adenosyl-L-homocysteine + Se-Methyl-L-selenocysteine; recombinant; pH 6, 30 °C; kcat 0.0062 s^-1, kcat/Km(L-Selenocysteine) 8.9 M^-1 s^-1, concentration(L-Selenocysteine) 0 to 0.001 M
Astragalus bisulcatus: selenocysteine Se-methyltransferase (EC 2.1.1.280), SMTA (P56707). Source: On the mechanism of selenium tolerance in selenium-accumulating plants. Purification and characterization of a specific selenocysteine methyltransferase from cultured cells of Astragalus bisculatus (PMID 8706715).
  - S-Adenosyl-L-methionine + L-Selenocysteine => Se-Methyl-L-selenocysteine + S-Adenosyl-L-homocysteine; pH 6, 30 °C; Km(S-Adenosyl-L-methionine) 1.5e-05 M, Km(L-Selenocysteine) 0.0007 M
Escherichia coli: selenocysteine Se-methyltransferase (EC 2.1.1.280), mmuM (Q47690). Source: A family of S-methylmethionine-dependent thiol/selenol methyltransferases. Role in selenium tolerance and evolutionary relation (PMID 10026151).
  - L-Selenocysteine + S-Adenosyl-L-methionine => Se-Methyl-L-selenocysteine + S-Adenosyl-L-homocysteine; recombinant; pH 6.5, 30 °C; kcat 0.00017 s^-1, Km(L-Selenocysteine) 0.00059 M, kcat/Km(L-Selenocysteine) 0.29 M^-1 s^-1, concentration(L-Selenocysteine) 0 to 0.001 M